A drug

[Properties]
  Formula: C6548H10150N1732O2038S42
  Exact mass: 146999.2112
  Mol weight: 147089.84
  Type: Antibody-drug conjugate

[Efficacy]
  Antineoplastic, Anti-IL-2 receptor alpha antibody

[Targets]
  IL2RA (CD25)

[Pathways of the targets]
  Cytokine-cytokine receptor interaction (hsa04060)
  Hematopoietic cell lineage (hsa04640)

This drug is Camidanlumab tesirine (USAN).
KEGG drug D11325

[Classification]
  Target-based classification of drugs > Cytokines and receptors > Cytokine receptors > Interleukin receptors > IL2RA (CD25)

[Comment]
  Treatment of hematologic cancers

[Cross-references]
  CAS: 1853239-04-9
  PubChem: 384585303
